Regulator: FLCN
Type: protein
Organism: Homo sapiens
Identifier: Q8NFG4
Protein name: Folliculin

Targets:
1. FLCN up-regulates the activity of RRAGC as a GTPase-activating protein. PMID 24095279
2. FLCN up-regulates the activity of RRAGD as a GTPase-activating protein. PMID 24095279